Myosin regulatory light chain 2, atrial isoform (gene MYL7, UniProt Q01449, HMDBP07798, locus 7p21-p11.2); also called MLC-2a, MLC2a, Myosin light chain 2a, Myosin regulatory light chain 7

Organism: Homo sapiens
General function: Involved in calcium ion binding

Associated metabolites
Calcium

Gene Ontology
Function: ion binding; cation binding; metal ion binding; binding; calcium ion binding

References
PMID 14702039, PMID 15489334, PMID 1429676